steviol glucoside biosynthesis (rebaudioside A biosynthesis)

Organisms with evidence: Stevia rebaudiana
Source: MetaCyc

Reaction steps:
1. UDP-α-D-glucose + steviol => UDP + 19-O-β-glucopyranosyl-steviol (EC 2.4.1.-; RXN-13520)
   enzyme: steviol glucosyltransferase [Stevia rebaudiana], encoded by UGT74G1 (Q6VAA6)
2. UDP-α-D-glucose + steviol => steviolmonoside + UDP + H+ (EC 2.4.1.-; RXN-13511)
   enzyme: steviol glucosyltransferase [Stevia rebaudiana], encoded by UGT85C2 (Q6VAB0)
3. UDP-α-D-glucose + steviolmonoside => rubusoside + UDP (EC 2.4.1.-; RXN-13512)
   enzyme: steviolmonoside glucosyltransferase [Stevia rebaudiana], encoded by UGT74G1 (Q6VAA6)
4. UDP-α-D-glucose + 19-O-β-glucopyranosyl-steviol => rubusoside + UDP + H+ (EC 2.4.1.-; RXN-13521)
   enzyme: 19-O-β-glucopyranosyl-steviol glucosyltransferase [Stevia rebaudiana], encoded by UGT85C2 (Q6VAB0)
   follows step 1
5. UDP-α-D-glucose + rubusoside => stevioside + UDP + H+ (EC 2.4.1.-; RXN-13515)
   enzyme: rubusoside 2'-O-UDP glucosyltransferase, gene not recorded
   follows step 3
6. UDP-α-D-glucose + steviolmonoside => steviolbioside + UDP + H+ (EC 2.4.1.-; RXN-13513)
   enzyme: steviolmonoside 2'-O-UDP glucosyltransferase, gene not recorded
   follows step 2
7. UDP-α-D-glucose + steviolbioside => stevioside + UDP (EC 2.4.1.-; RXN-13514)
   enzyme: steviolbioside glucosyltransferase [Stevia rebaudiana], encoded by UGT74G1 (Q6VAA6)
8. UDP-α-D-glucose + stevioside => rebaudioside A + UDP + H+ (EC 2.4.1.-; RXN-13517)
   enzyme: stevioside glucosyltransferase [Stevia rebaudiana], encoded by UGT76G1 (Q6VAB4)
   follows step 5
9. UDP-α-D-glucose + steviolbioside => rebaudioside B + UDP + H+ (EC 2.4.1.-; RXN-13516)
   enzyme: steviolbioside glucosyltransferase [Stevia rebaudiana], encoded by UGT76G1 (Q6VAB4)
   follows step 6
10. UDP-α-D-glucose + rebaudioside B => rebaudioside A + UDP (EC 2.4.1.-; RXN-13518)
   enzyme: rebaudioside B glucosyltransferase [Stevia rebaudiana], encoded by UGT74G1 (Q6VAA6)

Genes (3): UGT74G1, UGT85C2, UGT76G1

Identifier: PWY-7071
Pathway class: Diterpenoid Biosynthesis; Glycosylation
Expected taxonomic range: Spermatophyta
